MNXR164851: [acyl-carrier-protein] S-malonyltransferase

Reaction: malonyl-[PedD acyl-carrier protein] + CoA = a holo [PedD acyl-carrier protein] + malonyl-CoA
Mass and charge balanced.
Compounds:
- malonyl-[PedD acyl-carrier protein] (MNXM1089783; metacycM:Malonyl-PedD), C17H26N3O11PS*2, charge -2, SMILES [*]N[C@@H](COP(=O)([O-])OCC(C)(C)[C@@H](O)C(=O)NCCC(=O)NCCSC(=O)CC(=O)[O-])C([*])=O
- CoA (MNXM727276; chebi:57287), C21H32N7O16P3S, charge -4, SMILES CC(C)(COP(=O)([O-])OP(=O)([O-])OC[C@H]1O[C@@H](N2C=NC3=C2N=CN=C3N)[C@H](O)[C@@H]1OP(=O)([O-])[O-])[C@@H](O)C(=O)NCCC(=O)NCCS
- a holo [PedD acyl-carrier protein] (MNXM1089797; metacycM:PedD-ACP), C14H25N3O8PS*2, charge -1, SMILES [*]N[C@@H](COP(=O)([O-])OCC(C)(C)[C@@H](O)C(=O)NCCC(=O)NCCS)C([*])=O
- malonyl-CoA (MNXM1106093; chebi:57384), C24H33N7O19P3S, charge -5, SMILES CC(C)(COP(=O)([O-])OP(=O)([O-])OC[C@H]1O[C@@H](N2C=NC3=C2N=CN=C3N)[C@H](O)[C@@H]1OP(=O)([O-])[O-])[C@@H](O)C(=O)NCCC(=O)NCCSC(=O)CC(=O)[O-]
EC numbers: 2.3.1.39 ([acyl-carrier-protein] S-malonyltransferase)

The same reaction in each source database:
- MetaCyc RXN-20490: malonyl-CoA + a holo [PedD acyl-carrier protein] => coenzyme A + malonyl-[PedD acyl-carrier protein]
